PEG3 (paternally expressed 3)
Signalling relations curated in SPIKE. Organism: Homo sapiens.

- Interacts with: SIAH2 (IP) [PMID 16713569]; SIAH1 (IP) [PMID 16713569]; TRAF2 [PMID 9500555]; USP7 (IP) [PMID 16713569]